ENAH: innate immunity interactions
Curated in InnateDB. Organism: Homo sapiens.

- ENAH interacts with ELAVL1 (physical association; ENAH rna). anti bait coimmunoprecipitation, epithelial cell, cervical cancer cell line, PMID 19322201